flavonol acylglucoside biosynthesis II - isorhamnetin derivatives

Organisms with evidence: not recorded in this copy
Source: MetaCyc

Reactions in order:
1. UDP-α-D-glucose + isorhamnetin => isorhamnetin 3-O-glucoside + UDP (EC 2.4.1.-; RXN-13976)
   enzyme: isorhamnetin 3-O-glucosyltransferase, gene not recorded
2. isorhamnetin 3-O-glucoside + (E)-4-coumaroyl-CoA => isorhamnetin 3-O-(6"-O-p-coumaroyl)-glucoside + coenzyme A (EC 2.3.1.-; RXN-13979)
   enzyme: isorhamnetin 3-O-glucoside 6"-O-coumaroyltransferase, gene not recorded (protein flavonol 3-O-glucoside 6"-O-acyltransferase)
3. isorhamnetin 3-O-(6"-O-p-coumaroyl)-glucoside + (E)-4-coumaroyl-CoA => isorhamnetin 3-O-(3",6"-O-di-p-coumaroyl)-glucoside + coenzyme A (EC 2.3.1.-; RXN-13981)
   enzyme: isorhamnetin 3-O-(6"-O-p-coumaroyl)-glucoside 3"-coumaroyltransferase, gene not recorded (protein flavonol 3-O-glucoside 3"-O-coumaroyltransferase)
4. isorhamnetin 3-O-glucoside + feruloyl-CoA => isorhamnetin 3-O-(6"-O-feruloyl)-glucoside + coenzyme A (EC 2.3.1.-; RXN-13980)
   enzyme: isorhamnetin 3-O-glucoside 6"-O-feruloyltransferase, gene not recorded (protein flavonol 3-O-glucoside 6"-O-acyltransferase)
   follows step 1
5. isorhamnetin 3-O-(6"-O-feruloyl)-glucoside + (E)-4-coumaroyl-CoA => isorhamnetin 3-O-(3"-O-p-coumaroyl, 6"-O-feruloyl)-glucoside + coenzyme A (EC 2.3.1.-; RXN-13982)
   enzyme: isorhamnetin 3-O-(6"-O-feruloyl)-glucoside 3"-coumaroyltransferase, gene not recorded (protein flavonol 3-O-glucoside 3"-O-coumaroyltransferase)
6. isorhamnetin 3-O-glucoside + (E)-4-coumaroyl-CoA => isorhamnetin 3-O-(4"-O-p-coumaroyl)-glucoside + coenzyme A (EC 2.3.1.-; RXN-13977)
   enzyme: isorhamnetin 3-O-glucoside 4"-O-coumaroyltransferase, gene not recorded (protein flavonol 3-O-glucoside 4"-O-coumaroyltransferase)
   follows step 1
7. isorhamnetin 3-O-glucoside + (E)-4-coumaroyl-CoA => isorhamnetin 3-O-(3"-O-p-coumaroyl)-glucoside + coenzyme A (EC 2.3.1.-; RXN-13978)
   enzyme: isorhamnetin 3-O-glucoside 3"-O-coumaroyltransferase, gene not recorded (protein flavonol 3-O-glucoside 3"-O-coumaroyltransferase)
   follows step 1

Identifier: PWY-7171
Pathway class: Flavonol Biosynthesis
Linked pathways: isorhamnetin -> methylquercetin biosynthesis
Expected taxonomic range: Spermatophyta
Expected taxonomic range: Spermatophyta
